Reaction: L-alanine + O-aminobenzaldehyde = gamma-(o-Aminophenyl)-L-homoserine + H2O
Not balanced or not checked.
Compounds:
- L-alanine (MNXM1105732; chebi:57972), C3H7NO2, charge 0, SMILES C[C@H]([NH3+])C(=O)[O-]
- O-aminobenzaldehyde (MNXM147240; metacycM:CPD-16172), C7H7NO, charge 0, SMILES NC1=CC=CC=C1C=O
- gamma-(o-Aminophenyl)-L-homoserine (MNXM167783; sabiorkM:22840)
- H2O (WATER; mnx:WATER), H2O, charge 0, SMILES [H]O[H]

The same reaction in each source database:
- SABIO-RK: H2O + gamma-(o-Aminophenyl)-L-homoserine = L-Alanine + o-Aminobenzaldehyde

Names: kynureninase
EC numbers: 3.7.1.3 (kynureninase)
Source identifiers: SABIO-RK 7723
MetaNetX MNXR133432
